MNXR166587: dolichyl-P-Man:Man8GlcNAc2-PP-dolichol alpha-1,2-mannosyltransferase

Reaction: a di-trans,poly-cis-dolichyl phosphate + an alpha-D-Man-(1->2)-alpha-D-Man-(1->2)-alpha-D-Man-(1->3)-[alpha-D-Man-(1->2)-alpha-D-Man-(1->3)-[alpha-D-Man-(1->2)-alpha-D-Man-(1->6)]-alpha-D-Man-(1->6)]-beta-D-Man-(1->4)-beta-D-GlcNAc-(1->4)-alpha-D-GlcNAc-diphospho-di-trans,poly-cis-dolichol = a di-trans,poly-cis-dolichyl beta-D-mannosyl phosphate + an alpha-D-Man-(1->2)-alpha-D-Man-(1->2)-alpha-D-Man-(1->3)-[alpha-D-Man-(1->2)-alpha-D-Man-(1->3)-[alpha-D-Man-(1->6)]-alpha-D-Man-(1->6)]-beta-D-Man-(1->4)-beta-D-GlcNAc-(1->4)-alpha-D-GlcNAc-diphospho-di-trans,poly-cis-dolichol
Not balanced or not checked.
Compounds:
- a di-trans,poly-cis-dolichyl phosphate (MNXM1560871; rheaP:19498)
- an alpha-D-Man-(1->2)-alpha-D-Man-(1->2)-alpha-D-Man-(1->3)-[alpha-D-Man-(1->2)-alpha-D-Man-(1->3)-[alpha-D-Man-(1->2)-alpha-D-Man-(1->6)]-alpha-D-Man-(1->6)]-beta-D-Man-(1->4)-beta-D-GlcNAc-(1->4)-alpha-D-GlcNAc-diphospho-di-trans,poly-cis-dolichol (MNXM1560890; rheaP:19520)
- a di-trans,poly-cis-dolichyl beta-D-mannosyl phosphate (MNXM1560874; rheaP:19501)
- an alpha-D-Man-(1->2)-alpha-D-Man-(1->2)-alpha-D-Man-(1->3)-[alpha-D-Man-(1->2)-alpha-D-Man-(1->3)-[alpha-D-Man-(1->6)]-alpha-D-Man-(1->6)]-beta-D-Man-(1->4)-beta-D-GlcNAc-(1->4)-alpha-D-GlcNAc-diphospho-di-trans,poly-cis-dolichol (MNXM1560889; rheaP:19519)
EC numbers: 2.4.1.261 (dolichyl-P-Man:Man8GlcNAc2-PP-dolichol alpha-1,2-mannosyltransferase)

The same reaction in each source database:
- Rhea 29539: an alpha-D-Man-(1->2)-alpha-D-Man-(1->2)-alpha-D-Man-(1->3)-[alpha-D-Man-(1->2)-alpha-D-Man-(1->3)-[alpha-D-Man-(1->6)]-alpha-D-Man-(1->6)]-beta-D-Man-(1->4)-beta-D-GlcNAc-(1->4)-alpha-D-GlcNAc-diphospho-di-trans,poly-cis-dolichol + a di-trans,poly-cis-dolichyl beta-D-mannosyl phosphate = an alpha-D-Man-(1->2)-alpha-D-Man-(1->2)-alpha-D-Man-(1->3)-[alpha-D-Man-(1->2)-alpha-D-Man-(1->3)-[alpha-D-Man-(1->2)-alpha-D-Man-(1->6)]-alpha-D-Man-(1->6)]-beta-D-Man-(1->4)-beta-D-GlcNAc-(1->4)-alpha-D-GlcNAc-diphospho-di-trans,poly-cis-dolichol + a di-trans,poly-cis-dolichyl phosphate + H(+)
